Pathway figure: Naproxen Inhibits UVB-induced Basal Cell and Squamous Cell Carcinoma Development in Ptch1+/−/SKH-1 hairless mice
Paper: Naproxen Inhibits UVB-induced Basal Cell and Squamous Cell Carcinoma Development in Ptch1+/−/SKH-1 hairless mice. Sandeep C. Chaudhary, et al. Photochem Photobiol. ;93(4):1016-1024. PMC5784408, Figure 5

Caption: Naproxen activates UPR signaling and blocks NFκB pathway. Activation of UPR signaling was characterized by the enhanced phosphorylation of eIF2α and increased ATF4 as well as its transcriptionally regulated CHOP. These pathways together block inflammatory response and induce apoptosis in UVB-induced BCC and SCCs. ↑ represents enhancement, ↓ represents decrease, → represents activating effect, ⊢ represents blocking effect, p – phosphorylation, ER – endoplasmic reticulum, UPR – unfolded protein response, ATF4 - activating transcription factor 4, eIF2α - eukaryotic initiation factor 2α, CHOP - C/EBP homologous protein, NFκB – nuclear factor kappa B, iNOS - inducible nitric oxide synthase, and COX2 – cyclooxygenase2.
